Organism: Homo sapiens
Source: CollecTRI2
Regulator class: DNA-binding transcription factor
Content: signed links from curated resources and from text mining of abstracts (ExTRI2); counts in brackets are statements of an increase or a decrease

Activated targets (67):
- CD52 (CD52 molecule): SIGNOR (2 up, 0 down); PMID 17343824
- CTNNB1 (catenin beta 1): ExTRI2, GEREDB (3 up, 1 down); PMID 20126258, 26810818, 28049521, 29546272, 29307244, 24729451
- NEUROD1 (neuronal differentiation 1): ExTRI2; PMID 26305964
- RAG2 (recombination activating 2): ExTRI2; PMID 25847946, 33617384
- SPARC (secreted protein acidic and cysteine rich): ExTRI2, TRRUST, SIGNOR, GEREDB (5 up, 0 down); PMID 17343824
- SLC7A11 (solute carrier family 7 member 11): ExTRI2; PMID 36274077
- MMP2 (matrix metallopeptidase 2): ExTRI2; PMID 22998183, 27044805
- BCL2 (BCL2 apoptosis regulator): ExTRI2, TRRUST, GEREDB (9 up, 4 down); PMID 20564216, 21310710, 16079286, 17057736, 26422397, 28049521, 23554662, 23762260 and 3 more
- HES6 (hes family bHLH transcription factor 6): ExTRI2; PMID 29050307
- CD8A (CD8 subunit alpha): ExTRI2, HTRI, GEREDB (4 up, 1 down); PMID 11937547, 10800076, 9218488, 28494867, 15814699
- HRC (histidine rich calcium binding protein): ExTRI2 (3 up, 0 down); PMID 25762622
- RUNX3 (RUNX family transcription factor 3): ExTRI2; PMID 28494867
- HLA-DQB2 (major histocompatibility complex, class II, DQ beta 2): ExTRI2; PMID 26876172
- GATA3 (GATA binding protein 3): ExTRI2, TRRUST, NTNU Curated (3 up, 0 down); PMID 20126258, 22710879
- PDGFRB (platelet derived growth factor receptor beta): ExTRI2 (2 up, 0 down); PMID 28147311
- STAT3 (signal transducer and activator of transcription 3): ExTRI2; PMID 32771472
- CCND1 (cyclin D1): ExTRI2 (2 up, 0 down); PMID 23696028, 23613626
- IL4 (interleukin 4): ExTRI2, TRRUST, CytReg, GEREDB, NTNU Curated (7 up, 0 down); PMID 21799768, 17057718
- NOTCH1 (notch receptor 1): ExTRI2; PMID 26876172
- NES (nestin): ExTRI2; PMID 23762260
- CD4 (CD4 molecule): ExTRI2; PMID 28494867
- IGFBP2 (insulin like growth factor binding protein 2): SIGNOR (2 up, 0 down); PMID 17343824
- MMP9 (matrix metallopeptidase 9): ExTRI2 (3 up, 0 down); PMID 33390772
- TWIST1 (twist family bHLH transcription factor 1): ExTRI2 (3 up, 0 down); PMID 25586771, 22583549, 24729451
- VIM (vimentin): ExTRI2 (4 up, 2 down); PMID 23613626, 22583549, 33390772, 28454436, 25706386, 27044805
- CAMK2G (calcium/calmodulin dependent protein kinase II gamma): ExTRI2; PMID 37759606
- ZNF292 (zinc finger protein 292): ExTRI2; PMID 28319097
- RUNX2 (RUNX family transcription factor 2): ExTRI2; PMID 35608610
- CCR7 (C-C motif chemokine receptor 7): ExTRI2; PMID 37256264
- FN1 (fibronectin 1): ExTRI2 (2 up, 0 down); PMID 28147311
- MGMT (O-6-methylguanine-DNA methyltransferase): ExTRI2 (2 up, 0 down); PMID 30140041
- PRKCG (protein kinase C gamma): ExTRI2; PMID 37759606
- CDK4 (cyclin dependent kinase 4): ExTRI2, TRRUST (2 up, 0 down); PMID 22583549
- MAF (MAF bZIP transcription factor): ExTRI2, GEREDB, Pavlidis2021; PMID 17057718
- ABCB1 (ATP binding cassette subfamily B member 1): ExTRI2; PMID 36522839
- MAEA (macrophage erythroblast attacher, E3 ubiquitin ligase): ExTRI2; PMID 31830989
- ABCC1 (ATP binding cassette subfamily C member 1 (ABCC1 blood group)): ExTRI2; PMID 25317073
- HBE1 (hemoglobin subunit epsilon 1): ExTRI2, TRRUST, GEREDB, NTNU Curated (8 up, 0 down); PMID 15618465, 22825848, 22328728
- SNAI1 (snail family transcriptional repressor 1): ExTRI2 (3 up, 1 down); PMID 25586771, 25706386, 22583549
- EPS8 (EGFR pathway substrate 8, signaling adaptor): ExTRI2 (3 up, 0 down); PMID 31830989
- HSPA4 (heat shock protein family A (Hsp70) member 4): ExTRI2 (3 up, 0 down); PMID 36987811
- TNFSF11 (TNF superfamily member 11): ExTRI2; PMID 37256264
- CASP8 (caspase 8): ExTRI2; PMID 33613773
- MET (MET proto-oncogene, receptor tyrosine kinase): ExTRI2; PMID 22839214
- BGLAP (bone gamma-carboxyglutamate protein): ExTRI2; PMID 35608610
- TNFAIP3 (TNF alpha induced protein 3): ExTRI2; PMID 24039598
- RRM2 (ribonucleotide reductase regulatory subunit M2): ExTRI2 (3 up, 0 down); PMID 27932760
- ZBTB7B (zinc finger and BTB domain containing 7B): ExTRI2 (2 up, 0 down); PMID 28494867
- SPI1 (Spi-1 proto-oncogene): ExTRI2, TRRUST, GEREDB (3 up, 0 down); PMID 17694175
- ABCG2 (ATP binding cassette subfamily G member 2 (JR blood group)): ExTRI2 (2 up, 0 down); PMID 25317073, 36522839
- CD40LG (CD40 ligand): ExTRI2; PMID 37256264
- DLGAP5 (DLG associated protein 5): ExTRI2; PMID 20541537
- TAF11 (TATA-box binding protein associated factor 11): SIGNOR (2 up, 0 down); PMID 17343824
- PMAIP1 (phorbol-12-myristate-13-acetate-induced protein 1): ExTRI2 (2 up, 0 down); PMID 26422397
- TRAJ60 (T cell receptor alpha joining 60 (pseudogene)): ExTRI2 (2 up, 1 down); PMID 33617384, 25847946
- GBA1 (glucosylceramidase beta 1): ExTRI2; PMID 37503189
- CNTN5 (contactin 5): ExTRI2; PMID 28781169
- TYR (tyrosinase): ExTRI2; PMID 36742227
- GATA1 (GATA binding protein 1): ExTRI2 (3 up, 0 down); PMID 36987811
- ERBB3 (erb-b2 receptor tyrosine kinase 3): ExTRI2 (3 up, 0 down); PMID 33374770
- MKI67 (marker of proliferation Ki-67): TRRUST; PMID 22839214
- HMOX1 (heme oxygenase 1): ExTRI2; PMID 36274077
- RAG1 (recombination activating 1): ExTRI2; PMID 25847946, 33617384
- ABCC3 (ATP binding cassette subfamily C member 3): ExTRI2; PMID 36522839
- IL13 (interleukin 13): ExTRI2, GEREDB (2 up, 0 down); PMID 17057718, 32771472
- AKT1 (AKT serine/threonine kinase 1): ExTRI2; PMID 37759606
- GH1 (growth hormone 1): ExTRI2; PMID 6553095, 8730098

Repressed targets (40):
- NR0B2 (nuclear receptor subfamily 0 group B member 2): ExTRI2; PMID 34583974
- NUMB (NUMB endocytic adaptor protein): ExTRI2, SIGNOR (0 up, 4 down); PMID 23563689
- TBX3 (T-box transcription factor 3): ExTRI2; PMID 19933152
- ERBB2 (erb-b2 receptor tyrosine kinase 2): ExTRI2 (1 up, 1 down); PMID 25956130, 33572976
- IDO1 (indoleamine 2,3-dioxygenase 1): ExTRI2; PMID 34576286
- MYB (MYB proto-oncogene, transcription factor): SIGNOR (0 up, 3 down); PMID 17343824
- HBB (hemoglobin subunit beta): ExTRI2 (1 up, 1 down); PMID 19332023, 22328728, 15618465
- SNAI2 (snail family transcriptional repressor 2): ExTRI2 (1 up, 1 down); PMID 25706386, 22583549, 24729451
- IL2 (interleukin 2): ExTRI2, TRRUST, CytReg, NTNU Curated (4 up, 3 down); PMID 15713622, 19103759, 16630892, 35297674, 36161903
- CCN2 (cellular communication network factor 2): ExTRI2; PMID 25896016
- HBG1 (hemoglobin subunit gamma 1): ExTRI2, NTNU Curated (0 up, 2 down); PMID 15618465, 10595394, 8049444
- DSP (desmoplakin): ExTRI2; PMID 22583549
- INPP5D (inositol polyphosphate-5-phosphatase D): ExTRI2 (0 up, 3 down); PMID 30024617
- S1PR1 (sphingosine-1-phosphate receptor 1): ExTRI2; PMID 37256264
- EGFR (epidermal growth factor receptor): ExTRI2; PMID 28049521
- PDCD1 (programmed cell death 1): ExTRI2 (0 up, 3 down); PMID 30803026, 30710091
- IL5 (interleukin 5): ExTRI2, TRRUST, CytReg (4 up, 6 down); PMID 20522714, 17057718, 37193606, 29751003, 30032787
- CDKN2A (cyclin dependent kinase inhibitor 2A): ExTRI2; PMID 22583549
- PIM1 (Pim-1 proto-oncogene, serine/threonine kinase): ExTRI2; PMID 28049521, 24729451
- KLF4 (KLF transcription factor 4): ExTRI2; PMID 19933152
- CDH1 (cadherin 1): ExTRI2 (0 up, 7 down); PMID 22998183, 25706386, 28454436, 33390772, 22583549, 23308245, 23613626, 27044805
- MYC (MYC proto-oncogene, bHLH transcription factor): ExTRI2, SIGNOR (3 up, 6 down); PMID 23563689, 15851481, 26108419, 28049521, 26563145, 12692553
- NANOG (Nanog homeobox): ExTRI2, GEREDB (0 up, 2 down); PMID 19933152, 23762260, 28289135
- CDKN1A (cyclin dependent kinase inhibitor 1A): ExTRI2, NTNU Curated (0 up, 5 down); PMID 24747435, 31543366
- IL2RA (interleukin 2 receptor subunit alpha): ExTRI2, TRRUST (1 up, 2 down); PMID 15713622, 15851481, 12374985, 36161903
- CYBB (cytochrome b-245 beta chain): ExTRI2, TRRUST (0 up, 2 down); PMID 14605447, 11577075
- HSPA6 (heat shock protein family A (Hsp70) member 6): SIGNOR (0 up, 3 down); PMID 17343824
- IL23A (interleukin 23 subunit alpha): SIGNOR (0 up, 3 down); PMID 17343824
- TJP1 (tight junction protein 1): ExTRI2; PMID 22583549
- UCA1 (urothelial cancer associated 1): ExTRI2 (2 up, 3 down); PMID 27697109, 30368875
- SLC67A1 (solute carrier family 67 member 1): ExTRI2 (0 up, 3 down); PMID 30140041, 22839214
- AREG (amphiregulin): SIGNOR (0 up, 3 down); PMID 17343824
- IL9 (interleukin 9): ExTRI2 (1 up, 1 down); PMID 29751003, 30032787
- SATB2 (SATB homeobox 2): ExTRI2; PMID 19933152
- FOXP3 (forkhead box P3): ExTRI2 (1 up, 1 down); PMID 28494867, 23428911
- MIR223 (microRNA 223): ExTRI2 (1 up, 1 down); PMID 29442043, 37503189
- BIRC5 (baculoviral IAP repeat containing 5): ExTRI2; PMID 28049521
- CASP3 (caspase 3): ExTRI2 (1 up, 1 down); PMID 22839214, 33613773
- ICOS (inducible T cell costimulator): ExTRI2; PMID 35021053
- RELA (RELA proto-oncogene, NF-kB subunit): ExTRI2; PMID 31130823

Targets with no sign in the literature, given a positive sign by the database's default rules (39):
- SHKBP1 (SH3KBP1 binding protein 1): ExTRI2; PMID 23554662
- FOSB (FosB proto-oncogene, AP-1 transcription factor subunit): ExTRI2; PMID 22064485
- NME1 (NME/NM23 nucleoside diphosphate kinase 1): ExTRI2; PMID 24260116
- FOS (Fos proto-oncogene, AP-1 transcription factor subunit): ExTRI2; PMID 22064485
- BDNF (brain derived neurotrophic factor): ExTRI2; PMID 22064485
- HCLS1 (hematopoietic cell-specific Lyn substrate 1): ExTRI2; PMID 9792700
- HDAC1 (histone deacetylase 1): TRRUST; PMID 15713622
- ESR2 (estrogen receptor 2): ExTRI2; PMID 23542418
- NR4A1 (nuclear receptor subfamily 4 group A member 1): ExTRI2; PMID 25956130
- BCL6 (BCL6 transcription repressor): ExTRI2; PMID 36376298
- KRT18 (keratin 18): ExTRI2; PMID 8730098
- ESR1 (estrogen receptor 1): ExTRI2; PMID 23542418
- IGHD (immunoglobulin heavy constant delta): ExTRI2; PMID 15851481
- SST (somatostatin): ExTRI2; PMID 31676717
- PLAC1 (placenta associated 1): ExTRI2; PMID 23542418
- SOCS2 (suppressor of cytokine signaling 2): ExTRI2; PMID 23542418
- CSF2 (colony stimulating factor 2): ExTRI2; PMID 30710091
- EGR2 (early growth response 2): ExTRI2; PMID 22064485
- TNF (tumor necrosis factor): ExTRI2; PMID 37985573
- TSPO (translocator protein): ExTRI2; PMID 26422397
- ANXA1 (annexin A1): ExTRI2; PMID 23542418
- IL6 (interleukin 6): ExTRI2; PMID 37985573
- CR2 (complement C3d receptor 2): TRRUST; PMID 19487031
- ABL1 (ABL proto-oncogene 1, non-receptor tyrosine kinase): ExTRI2; PMID 22998183
- MMP7 (matrix metallopeptidase 7): ExTRI2; PMID 24729451
- PCA3 (prostate cancer associated 3): ExTRI2; PMID 21090340
- PIWIL2 (piwi like RNA-mediated gene silencing 2): ExTRI2; PMID 23542418
- EZR (ezrin): ExTRI2; PMID 36522839
- CCNE1 (cyclin E1): NTNU Curated; PMID 23686316
- IRF1 (interferon regulatory factor 1): ExTRI2; PMID 19430959
- FASLG (Fas ligand): ExTRI2; PMID 21270445
- CDH2 (cadherin 2): ExTRI2; PMID 24729451
- PIK3CG (phosphatidylinositol-4,5-bisphosphate 3-kinase catalytic subunit gamma): ExTRI2; PMID 19430959
- BHLHE40 (basic helix-loop-helix family member e40): ExTRI2; PMID 30710091
- TFAM (transcription factor A, mitochondrial): ExTRI2; PMID 34583974
- EGR1 (early growth response 1): ExTRI2; PMID 22064485
- CD8B (CD8 subunit beta): ExTRI2, HTRI, TRRUST, DoRothEA_A; PMID 11937547
- TRBV20OR9-2 (T cell receptor beta variable 20/OR9-2 (non-functional)): ExTRI2; PMID 33617384
- CASP4 (caspase 4): ExTRI2; PMID 23542418

Regulator: SATB1 (SATB homeobox 1)
